Ndp mouse PMID:28675177
GO-CAM causal activity model. Organism: Mus musculus.
Gene products: Ndp, Vps4b

Activities:
1. activity of Vps4b [mutant phenotype: PMID 28675177]
   is causally upstream of or within canonical Wnt signaling pathway [mutant phenotype: PMID 28675177]

2. activity of Ndp [mutant phenotype: PMID 28675177]
   is causally upstream of or within protein ubiquitination [mutant phenotype: PMID 28675177]

3. activity of Ndp [mutant phenotype: PMID 28675177]
   is causally upstream of or within protein targeting to lysosome [mutant phenotype: PMID 28675177]

4. activity of Ndp [mutant phenotype: PMID 28675177]
   is causally upstream of or within ubiquitin-dependent endocytosis [mutant phenotype: PMID 28675177]

5. activity of Vps4b [mutant phenotype: PMID 28675177]
   is causally upstream of or within angiogenesis [mutant phenotype: PMID 28675177]

6. activity of Vps4b [mutant phenotype: PMID 28675177]
   is causally upstream of or within central nervous system development [mutant phenotype: PMID 28675177]

7. activity of Vps4b [mutant phenotype: PMID 28675177]
   is causally upstream of or within vacuolar transport [mutant phenotype: PMID 28675177]

8. activity of Vps4b [mutant phenotype: PMID 28675177]
   is causally upstream of or within establishment of blood-brain barrier [mutant phenotype: PMID 28675177]